Target: NPRL2
Organism: Homo sapiens
Identifier: Q8WTW4
Protein name: GATOR1 complex protein NPRL2

Regulation collected from pathway and interaction resources:
- Signalling regulators without a cited paper, each inhibits NPRL2: MIOS, MLXIPL [KEGG]
- Binding partners, no direction known: NPRL3 [BioGRID, HINT, IntAct; PMID 19521502, 28199315, 29590090, 33961781, 35338845, 37453417]; UBE2M [BioGRID, SPIKE; PMID 33905671, 17145710, 17353931]

Intercellular roles and location: intracellular